EC 3.4.22.42: cathepsin O (BRENDA)
Reaction: The recombinant human enzyme hydrolyses synthetic endopeptidase substrates including Z-Phe-Arg-NHMec and Z-Arg-Arg-NHMec
Class: Hydrolases > Acting on peptide bonds (peptidases) > Cysteine endopeptidases
Synonyms: CTSO, procathepsin O, TmO12

Protein in Homo sapiens: studied in [Santamaria 1998, Velasco 1994, Shi 1995, Reif 2012]
Natural substrates and products in Homo sapiens: role in intracellular protein degradation [Velasco 1994]
Substrates and products in Homo sapiens: N-benzyloxycarbonyl-L-Arg-L-Arg-4-methylcoumarin 7-amide + H2O -> N-benzyloxycarbonyl-L-Arg-L-Arg + 7-amino-4-methylcoumarin [Velasco 1994]; N-benzyloxycarbonyl-L-Phe-L-Arg-4-methylcoumarin 7-amide + H2O -> N-benzyloxycarbonyl-L-Phe-L-Arg + 7-amino-4-methylcoumarin [Velasco 1994]; Fibrinogen + H2O -> ? [Shi 1995]
Inhibitors (-) in Homo sapiens: trans-epoxysuccinyl-L-leucylamido-(4-guanidino)butane (i.e. E-64) [Santamaria 1998, Velasco 1994, Shi 1995]
Localisation in Homo sapiens: lysosome [Velasco 1994]
Source tissue in Homo sapiens: breast adenocarcinoma cell [Santamaria 1998]; brain [Velasco 1994]; colon [Velasco 1994]; heart [Velasco 1994]; kidney [Velasco 1994]; leukocyte [Velasco 1994]; liver [Velasco 1994]; lung [Velasco 1994]; ovary [Velasco 1994]; pancreas [Velasco 1994]; placenta [Velasco 1994]; prostate gland [Velasco 1994]; skeletal muscle [Velasco 1994]; small intestine [Velasco 1994]; spleen [Velasco 1994]; testis [Velasco 1994]; thymus [Velasco 1994]
Post-translational modification in Homo sapiens: glycoprotein (two potential N-glycosylation sites, both located in the proregion) [Velasco 1994]
Molecular weight in Homo sapiens: 23400 Da (active, processed enzyme, calculation from sequence of cDNA) [Velasco 1994]; 35880 Da (preproprotein, composed of a signal peptide, a proprotein and the mature enzyme, calculation from sequence of cDNA) [Velasco 1994]
Cloning in Homo sapiens: expression in Escherichia coli [Velasco 1994]
Names used in Homo sapiens: procathepsin O [Reif 2012]

Protein in Bombyx mori: studied in [Zhang 2015]
Function in Bombyx mori: physiological function (activation of cathepsin O is observed in hemocytes challenged by Escherichia coli, indicating its potential involvement in the innate immune system of Bombyx mori) [Zhang 2015]
Expression in Bombyx mori: up-regulated (significantly up-regulated after stimulated by 20-hydroxyecdysone) [Zhang 2015]
Source tissue in Bombyx mori: epidermis [Zhang 2015]; fat body [Zhang 2015]; granulocyte [Zhang 2015]; head [Zhang 2015]; hemocyte [Zhang 2015]; hemocyte (highly expressed at the 4th molting and metamorphosis stages) [Zhang 2015]; malpighian tubule [Zhang 2015]; midgut [Zhang 2015]; ovary [Zhang 2015]; silk gland [Zhang 2015]; testis [Zhang 2015]; wing disc [Zhang 2015]

Protein in Oplegnathus fasciatus: CTS-O (F8WPB0) (rock bream) [Kim 2011]
Expression in Oplegnathus fasciatus: up-regulated (experimental infection of rock bream with Streptococcus iniae and red sea bream iridovirus results in significant increases in cathepsin O mRNA levels) [Kim 2011]
Source tissue in Oplegnathus fasciatus: gill [Kim 2011]; head kidney [Kim 2011]; liver (the highest level of cathepsin O expression is found in the liver (7.1fold higher than control muscle)) [Kim 2011]; muscle [Kim 2011]; peripheral blood lymphocyte [Kim 2011]; spleen [Kim 2011]
Subunits in Oplegnathus fasciatus: x * 36900, calculated from amino acid sequence [Kim 2011]
Molecular weight in Oplegnathus fasciatus: 36900 Da (x * 36900, calculated from amino acid sequence) [Kim 2011]
pI in Oplegnathus fasciatus: 6.9 (calculated from amino acid sequence) [Kim 2011]
Names used in Oplegnathus fasciatus: CTSO [Kim 2011]

Protein in Antheraea pernyi: A0A3Q8AYZ4 [Sun 2017]
Function in Antheraea pernyi: physiological function (cathepsin O is involved in the innate immune response and metamorphosis of Antheraea pernyi) [Sun 2017]
Expression in Antheraea pernyi: up-regulated (after exposure to four different heatkilled pathogens (Escherichia coli, Beauveria bassiana, Micrococcus luteus, and Antheraea pernyi nucleopolyhedrovirus), the expression levels of ApCathepsin O mRNA significantly increases) [Sun 2017]; up-regulated (expression is upregulated after 20-hydroxyecdysone injection) [Sun 2017]
Source tissue in Antheraea pernyi: fat body (highly expressed) [Sun 2017]; pupa (high expression during the pupal stage indicates that it might be involved during metamorphosis) [Sun 2017]

Protein in Tenebrio molitor: A0A0B5J1X2 [Martynov 2015]
Source tissue in Tenebrio molitor: gut (larval) [Martynov 2015]; larva (gut) [Martynov 2015]
Names used in Tenebrio molitor: TmO12 [Martynov 2015]

Protein in Tribolium castaneum: AUGUSTUS-3.0.2_07214 (D2A0S2) [Martynov 2015]
Source tissue in Tribolium castaneum: gut (larval) [Martynov 2015]; larva (gut) [Martynov 2015]

References:
[Santamaria 1998] Santamaria, I.; Pendas, A.M.; Lopez-Otin, C. Genomic structure and chromosomal localization of a human cathepsin O gene (CTSO) (1998), Genomics, 53, 231-234.
[Velasco 1994] Velasco, G.; Ferrando, A.A.; Puente, X.S.; Sanchez, L.M.; Lopez-Otin, C. Human cathepsin O. Molecular cloning from a breast carcinoma, production of the active enzyme in Escherichia coli, and expression analysis in human tissues (1994), J. Biol. Chem., 269, 27136-27142.
[Shi 1995] Shi, G.P.; Chapman, H.A.; Bhairi, S.M.; DeLeeuwe, C.; Reddy, V.Y.; Weiss, S.J. Molecular cloning of human cathepsin O, a novel endoproteinase and homologue of rabbit OC2 (1995), FEBS Lett., 357, 129-134.
[Kim 2011] Kim, J.; Jeong, J.; Park, H.; Kim, E.; Kim, H.; Chae, Y.; Kim, D.; Park, C. Molecular identification and expression analysis of cathepsins O and S from rock bream, Oplegnathus fasciatus (2011), Fish Shellfish Immunol., 31, 578-587.
[Reif 2012] Reif, M.M.; Mach, L.; Oostenbrink, C. Molecular insight into propeptide-protein interactions in cathepsins L and O (2012), Biochemistry, 51, 8636-8653.
[Martynov 2015] Martynov, A.; Elpidina, E.; Perkin, L.; Oppert, B. Functional analysis of C1 family cysteine peptidases in the larval gut of Tenebrio molitor and Tribolium castaneum (2015), BMC Genomics, 16, 75 .
[Sun 2017] Sun, Y.X.; Zhu, B.J.; Tang, L.; Sun, Y.; Chen, C.; Nadeem Abbas, M.; Wang, L.; Qian, C.; Wei, G.Q.; Liu, C.L. Cathepsin O is involved in the innate immune response and metamorphosis of Antheraea pernyi (2017), J. Invertebr. Pathol., 150, 6-14 .
[Zhang 2015] Zhang, K.; Su, J.; Chen, S.; Yu, S.; Tan, J.; Xu, M.; Liang, H.; Zhao, Y.; Chao, H.; Yang, L.; Cui, H. Molecular cloning, characterization and expression analysis of cathepsin O in silkworm Bombyx mori related to bacterial response (2015), Mol. Immunol., 66, 409-417 .